Category: Nuclear speckles;Vesicles
Organism: Homo sapiens
Source: HPA subcellular, main location

Members (3):
- CHIC1, SHANK2, ZNHIT6